# HECA
Organism: Homo sapiens
Identifier: Q9UBI9
Protein name: Headcase protein homolog

Regulation collected from pathway and interaction resources:
1. Signalling regulators without a cited paper, each activates HECA: CCL5 [Wang]
2. AR (Androgen receptor) regulates transcription of HECA [HTRIdb; PMID 20610535]
3. FOXP3 (Forkhead box protein P3) regulates transcription of HECA [HTRIdb; PMID 20554955]
4. TCF4 (Transcription factor 4) represses transcription of HECA [TRRUST, DoRothEA confidence D; PMID 22100912]
5. TCF7L2 (Transcription factor 7-like 2) represses transcription of HECA [TRRUST, DoRothEA confidence D; PMID 22100912]

Intercellular roles and location: intracellular